MNXR174278: RXN0-6381.c

Reaction: mRNA = 2 ssRNAs
Not balanced or not checked.
EC numbers: 3.1.26.-; 3.1.27.6 (Transferred entry: 4.6.1.21)

The same reaction in each source database:
- ModelSEED rxn17843 (RXN0-6381.c; Enterobacter ribonuclease): mRNAs = 2 ssRNAs
- ModelSEED rxn17844 (Enterobacter ribonuclease; 3.1.27.6-RXN.p): mRNAs = 2 ssRNAs
